Reaction: 7-cyano-7-carbaguanosine(15) in tRNA + guanine = guanosine(15) in tRNA + 7-cyano-7-carbaguanine
Not balanced or not checked.
Compounds:
- 7-cyano-7-carbaguanosine(15) in tRNA (MNXM1090075; rheaG:10371)
- guanine (MNXM733114; chebi:16235), C5H5N5O, charge 0, SMILES NC1=NC2=C(N=CN2)C(=O)N1
- guanosine(15) in tRNA (MNXM1090076; rheaG:10372)
- 7-cyano-7-carbaguanine (MNXM732649; chebi:45075), C7H5N5O, charge 0, SMILES N#CC1=CNC2=C1C(=O)NC(N)=N2

The same reaction in each source database:
- Rhea: guanosine(15) in tRNA + 7-cyano-7-carbaguanine = 7-cyano-7-carbaguanosine(15) in tRNA + guanine

Names: tRNA-guanine(15) transglycosylase
EC numbers: 2.4.2.48 (tRNA-guanine(15) transglycosylase)
Source identifiers: Rhea 43164
MetaNetX MNXR168283
